Golgi associated, gamma adaptin ear containing, ARF binding proteins
Organism: Homo sapiens
Source: HGNC, mainclass

Members (3):
GGA1, GGA2, GGA3